Organism: Homo sapiens
Category: Metabolic

Compounds and other labels in the diagram
Thioguanine

Pathway: Thioguanine Drug Metabolism Pathway (SMP0145316, PW146984)